PA155A (cpd26534) in ModelSEED biochemistry

formula C14H15N3O2, charge 0, mass 256.0; SMILES CN=C1NC(=O)C([C@H](C)c2c[nH]c3ccccc23)O1; InChIKey GNTVWGDQPXCYBV-SZSXPDSJSA-N

Synonyms: (1R,5S)-(-)-5-(1-indol-3-ylethyl)-2-(methylamino)-2-oxazolin-4-one; TAK 083; indolemycin; indolmycin

MetaCyc CPD0-920

Formed in:
- H2O [inside] + ATP [inside] + PA155A [inside] => ADP [inside] + Phosphate [inside] + H+ [inside] + PA155A [outside] (rxn18881, EC 3.6.3.44)
- S-Adenosyl-L-methionine + N-demethylindolmycin <=> S-Adenosyl-homocysteine + H+ + PA155A (rxn46422, EC 2.1.1.328)